Comt mouse PMID:17707921
GO-CAM causal activity model. Organism: Mus musculus.
Gene products: Comt

Activities:
1. activity of Comt [mutant phenotype: PMID 17707921]
   is causally upstream of or within mastication [mutant phenotype: PMID 17707921]

2. activity of Comt [mutant phenotype: PMID 17707921]
   is causally upstream of or within habituation [mutant phenotype: PMID 17707921]

3. activity of Comt [mutant phenotype: PMID 17707921]
   is causally upstream of or within exploration behavior [mutant phenotype: PMID 17707921]